MNXR110729: R07017

Reaction: naphthalene-1,2-diol (MNXM842) = 1,2-naphthoquinone (MNXM9534)
Not balanced or not checked.

The same reaction in each source database:
- KEGG R07017: Naphthalene-1,2-diol <=> 1,2-Naphthoquinone
- ModelSEED rxn04824 (R07017): 1,2-Naphthalenediol = 2 H+ + 1,2-Naphthoquinone
- VMH HMR_7006: Naphthalene-1,2-Diol => 2 h + 1,2-Naphthoquinone
